# Solute Carrier Family
KEGG BRITE hierarchy ko02001

SLC1: High-affinity glutamate and neutral amino acid transporter
K05612  SLC1A1, EAAT3; solute carrier family 1 (neuronal/epithelial high affinity glutamate transporter), member 1
K05613  SLC1A2, EAAT2; solute carrier family 1 (glial high affinity glutamate transporter), member 2
K05614  SLC1A3, EAAT1; solute carrier family 1 (glial high affinity glutamate transporter), member 3
K05615  SLC1A4, SATT; solute carrier family 1 (glutamate/neutral amino acid transporter), member 4
K05616  SLC1A5; solute carrier family 1 (neutral amino acid transporter), member 5
K05617  SLC1A6, EAAT4; solute carrier family 1 (high affinity aspartate/glutamate transporter), member 6
K05618  SLC1A7, EAAT5; solute carrier family 1 (glutamate transporter), member 7

SLC2: Facilitative GLUT transporter
K07299  SLC2A1, GLUT1; MFS transporter, SP family, solute carrier family 2 (facilitated glucose transporter), member 1
K07593  SLC2A2, GLUT2; MFS transporter, SP family, solute carrier family 2 (facilitated glucose transporter), member 2
K08142  SLC2A3, GLUT3; MFS transporter, SP family, solute carrier family 2 (facilitated glucose transporter), member 3
K07191  SLC2A4, GLUT4; MFS transporter, SP family, solute carrier family 2 (facilitated glucose transporter), member 4
K08143  SLC2A5, GLUT5; MFS transporter, SP family, solute carrier family 2 (facilitated glucose/fructose transporter), member 5
K08144  SLC2A6, GLUT6; MFS transporter, SP family, solute carrier family 2 (facilitated glucose transporter), member 6
K12201  SLC2A7, GLUT7; MFS transporter, SP family, solute carrier family 2 (facilitated glucose/fructose transporter), member 7
K08146  SLC2A9, GLUT9; MFS transporter, SP family, solute carrier family 2 (facilitated glucose transporter), member 9
K08147  SLC2A10, GLUT10; MFS transporter, SP family, solute carrier family 2 (facilitated glucose transporter), member 10
K08148  SLC2A11, GLUT11; MFS transporter, SP family, solute carrier family 2 (facilitated glucose transporter), member 11
K08149  SLC2A12, GLUT12; MFS transporter, SP family, solute carrier family 2 (facilitated glucose transporter), member 12
K08150  SLC2A13, ITR; MFS transporter, SP family, solute carrier family 2 (myo-inositol transporter), member 13

SLC3: Heavy subunits of the heteromeric amino acid transporters
K14210  SLC3A1, RBAT; solute carrier family 3 (neutral and basic amino acid transporter), member 1
K06519  SLC3A2, MDU1; solute carrier family 3, member 2

SLC4: Bicarbonate transporter
K06573  SLC4A1, AE1; solute carrier family 4 (anion exchanger), member 1
K13855  SLC4A2, AE2; solute carrier family 4 (anion exchanger), member 2
K13856  SLC4A3, AE3; solute carrier family 4 (anion exchanger), member 3
K13575  SLC4A4, NBC1; solute carrier family 4 (sodium bicarbonate cotransporter), member 4
K13857  SLC4A5, NBC4; solute carrier family 4 (sodium bicarbonate cotransporter), member 5
K13858  SLC4A7; solute carrier family 4 (sodium bicarbonate cotransporter), member 7
K13859  SLC4A8; solute carrier family 4 (sodium bicarbonate cotransporter), member 8
K13860  SLC4A9, AE4; solute carrier family 4 (sodium bicarbonate cotransporter), member 9
K13861  SLC4A10, NCBE; solute carrier family 4 (sodium bicarbonate transporter), member 10
K13862  SLC4A11, BTR1; solute carrier family 4 (sodium borate transporter), member 11

SLC5: Sodium glucose cotransporter
K14158  SLC5A1, SGLT1; solute carrier family 5 (sodium/glucose cotransporter), member 1
K14382  SLC5A2, SGLT2; solute carrier family 5 (sodium/glucose cotransporter), member 2
K14383  SLC5A3, SMIT; solute carrier family 5 (sodium/myo-inositol cotransporter), member 3
K14384  SLC5A4, SGLT3; solute carrier family 5 (low affinity sodium-glucose cotransporter), member 4
K14385  SLC5A5, NIS; solute carrier family 5 (sodium/iodide cotransporter), member 5
K14386  SLC5A6, SMVT; solute carrier family 5 (sodium-dependent multivitamin transporter), member 6
K14387  SLC5A7, CHT1; solute carrier family 5 (high affinity choline transporter), member 7
K14388  SLC5A8_12, SMCT; solute carrier family 5 (sodium-coupled monocarboxylate transporter), member 8/12
K14389  SLC5A9, SGLT4; solute carrier family 5 (sodium/glucose cotransporter), member 9
K14390  SLC5A10, SGLT5; solute carrier family 5 (sodium/glucose cotransporter), member 10
K14391  SLC5A11, SMIT2, SGLT6; solute carrier family 5 (sodium/myo-inositol cotransporter), member 11

SLC6: Sodium- and chloride-dependent neurotransmitter transporter
K05034  SLC6A1; solute carrier family 6 (neurotransmitter transporter, GABA) member 1
K05035  SLC6A2; solute carrier family 6 (neurotransmitter transporter, noradrenalin) member 2
K05036  SLC6A3; solute carrier family 6 (neurotransmitter transporter, dopamine) member 3
K05037  SLC6A4; solute carrier family 6 (neurotransmitter transporter, serotonin) member 4
K05038  SLC6A5S; solute carrier family 6 (neurotransmitter transporter, amino acid) member 5/7/9/14
K05039  SLC6A6S; solute carrier family 6 (neurotransmitter transporter, GABA) member 6/8/11/12/13
K05048  SLC6A15S; solute carrier family 6 (neurotransmitter transporter, amino acid/orphan) member 15/16/17/18/20
K05334  SLC6A19; solute carrier family 6 (neurotransmitter transporter) member 19
K05336  SLC6AN; solute carrier family 6 (neurotransmitter transporter), invertebrate

SLC7: Cationic amino acid transporter/glycoprotein-associated
K13863  SLC7A1, ATRC1; solute carrier family 7 (cationic amino acid transporter), member 1
K13864  SLC7A2, ATRC2; solute carrier family 7 (cationic amino acid transporter), member 2
K13865  SLC7A3, ATRC3; solute carrier family 7 (cationic amino acid transporter), member 3
K13866  SLC7A4; solute carrier family 7 (cationic amino acid transporter), member 4
K13780  SLC7A5, LAT1; solute carrier family 7 (L-type amino acid transporter), member 5
K13872  SLC7A6; solute carrier family 7 (L-type amino acid transporter), member 6
K13867  SLC7A7; solute carrier family 7 (L-type amino acid transporter), member 7
K13781  SLC7A8, LAT2; solute carrier family 7 (L-type amino acid transporter), member 8
K13868  SLC7A9, BAT1; solute carrier family 7 (L-type amino acid transporter), member 9
K13782  SLC7A10, ASC1; solute carrier family 7 (L-type amino acid transporter), member 10
K13869  SLC7A11; solute carrier family 7 (L-type amino acid transporter), member 11
K13870  SLC7A13, AGT1; solute carrier family 7 (L-type amino acid transporter), member 13
K13871  SLC7A14; solute carrier family 7 (cationic amino acid transporter), member 14
K03450  SLC7A; solute carrier family 7 (L-type amino acid transporter), other

SLC8: Na+/Ca2+ exchanger
K05849  SLC8A, NCX; solute carrier family 8 (sodium/calcium exchanger)

SLC9: Na+/H+ exchanger
K05742  SLC9A1, NHE1; solute carrier family 9 (sodium/hydrogen exchanger), member 1
K14722  SLC9A2, NHE2; solute carrier family 9 (sodium/hydrogen exchanger), member 2
K12040  SLC9A3, NHE3; solute carrier family 9 (sodium/hydrogen exchanger), member 3
K13961  SLC9A4, NHE4; solute carrier family 9 (sodium/hydrogen exchanger), member 4
K14723  SLC9A5, NHE5; solute carrier family 9 (sodium/hydrogen exchanger), member 5
K12041  SLC9A6_7, NHE6_7; solute carrier family 9 (sodium/hydrogen exchanger), member 6/7
K14724  SLC9A8, NHE8; solute carrier family 9 (sodium/hydrogen exchanger), member 8
K14725  SLC9A9, NHE9; solute carrier family 9 (sodium/hydrogen exchanger), member 9
K14726  SLC9A10_11; solute carrier family 9 (sodium/hydrogen exchanger), member 10/11

SLC10: Sodium bile salt cotransporter
K14341  SLC10A1, NTCP; solute carrier family 10 (sodium/bile acid cotransporter), member 1
K14342  SLC10A2, ASBT; solute carrier family 10 (sodium/bile acid cotransporter), member 2
K14343  SLC10A3_5; solute carrier family 10 (sodium/bile acid cotransporter), member 3/5
K14344  SLC10A4; solute carrier family 10 (sodium/bile acid cotransporter), member 4
K14346  SLC10A6, SOAT; solute carrier family 10 (sodium/bile acid cotransporter), member 6
K14347  SLC10A7, P7; solute carrier family 10 (sodium/bile acid cotransporter), member 7

SLC11: Proton-coupled metal ion transporter
K12347  SLC11A, NRAMP; natural resistance-associated macrophage protein

SLC12: Electroneutral cation-coupled Cl cotransporter
K14425  SLC12A1, NKCC2; solute carrier family 12 (sodium/potassium/chloride transporter), member 1
K10951  SLC12A2, NKCC1; solute carrier family 12 (sodium/potassium/chloride transporter), member 2
K14426  SLC12A3, TSC; solute carrier family 12 (sodium/chloride transporter), member 3
K14427  SLC12A4_5_6, KCC; solute carrier family 12 (potassium/chloride transporter), member 4/5/6
K13627  SLC12A7, KCC4; solute carrier family 12 (potassium/chloride transporter), member 7
K14428  SLC12A8, CCC9; solute carrier family 12 (potassium/chloride transporters), member 8
K14429  SLC12A9, CCC6; solute carrier family 12 (potassium/chloride transporters), member 9

SLC13: Human Na+-sulfate/carboxylate cotransporter
K14444  SLC13A1_4; solute carrier family 13 (sodium/sulfate cotransporter), member 1/4
K14445  SLC13A2_3_5; solute carrier family 13 (sodium-dependent dicarboxylate transporter), member 2/3/5

SLC14: Urea transporter
K08716  SLC14A; solute carrier family 14 (urea transporter)

SLC15: Proton oligopeptide cotransporter
K14206  SLC15A1, PEPT1; solute carrier family 15 (oligopeptide transporter), member 1
K14637  SLC15A2, PEPT2; solute carrier family 15 (oligopeptide transporter), member 2
K14638  SLC15A3_4, PHT; solute carrier family 15 (peptide/histidine transporter), member 3/4
K14639  SLC15A5; solute carrier family 15, member 5

SLC16: Monocarboxylate transporter
K08179  SLC16A1; MFS transporter, MCP family, solute carrier family 16 (monocarboxylic acid transporters), member 1
K08231  SLC16A2; MFS transporter, MCP family, solute carrier family 16 (monocarboxylic acid transporters), member 2
K08180  SLC16A3; MFS transporter, MCP family, solute carrier family 16 (monocarboxylic acid transporters), member 3
K08181  SLC16A4; MFS transporter, MCP family, solute carrier family 16 (monocarboxylic acid transporters), member 4
K08182  SLC16A5; MFS transporter, MCP family, solute carrier family 16 (monocarboxylic acid transporters), member 5
K08183  SLC16A6; MFS transporter, MCP family, solute carrier family 16 (monocarboxylic acid transporters), member 6
K08184  SLC16A7; MFS transporter, MCP family, solute carrier family 16 (monocarboxylic acid transporters), member 7
K08185  SLC16A8; MFS transporter, MCP family, solute carrier family 16 (monocarboxylic acid transporters), member 8
K08186  SLC16A9; MFS transporter, MCP family, solute carrier family 16 (monocarboxylic acid transporters), member 9
K08187  SLC16A10; MFS transporter, MCP family, solute carrier family 16 (monocarboxylic acid transporters), member 10
K08188  SLC16A11; MFS transporter, MCP family, solute carrier family 16 (monocarboxylic acid transporters), member 11
K11810  SLC16A12; MFS transporter, MCP family, solute carrier family 16 (monocarboxylic acid transporters), member 12
K08189  SLC16A13; MFS transporter, MCP family, solute carrier family 16 (monocarboxylic acid transporters), member 13
K08190  SLC16A14; MFS transporter, MCP family, solute carrier family 16 (monocarboxylic acid transporters), member 14

SLC17: Vesicular glutamate transporter
K12300  SLC17A1S; MFS transporter, ACS family, solute carrier family 17 (sodium-dependent inorganic phosphate cotransporter), member 1/2/3/4
K12301  SLC17A5; MFS transporter, ACS family, solute carrier family 17 (sodium-dependent inorganic phosphate cotransporter), member 5
K12302  SLC17A6_7_8; MFS transporter, ACS family, solute carrier family 17 (sodium-dependent inorganic phosphate cotransporter), member 6/7/8
K12303  SLC17A9; MFS transporter, ACS family, solute carrier family 17 (sodium-dependent inorganic phosphate cotransporter), member 9
K08193  SLC17A; MFS transporter, ACS family, solute carrier family 17 (sodium-dependent inorganic phosphate cotransporter), other

SLC18: Vesicular amine transporter
K08155  SLC18A1_2, VMAT; MFS transporter, DHA1 family, solute carrier family 18 (vesicular amine transporter), member 1/2
K14636  SLC18A3, VACHT; MFS transporter, DHA1 family, solute carrier family 18 (vesicular acetylcholine transporter), member 3

SLC19: Folate/thiamine transporter
K14609  SLC19A1, RFC1; solute carrier family 19 (folate transporter), member 1
K14610  SLC19A2_3, THTR; solute carrier family 19 (thiamine transporter), member 2/3

SLC20: Type III Na+-phosphate cotransporter
K14640  SLC20A, PIT; solute carrier family 20 (sodium-dependent phosphate transporter)

SLC21/ASLCO: Organic anion transporter
K03460  SLCO1A; solute carrier organic anion transporter family, member 1A
K05043  SLCO1B; solute carrier organic anion transporter family, member 1B
K08747  SLCO1C; solute carrier organic anion transporter family, member 1C
K14345  SLCO2A; solute carrier organic anion transporter family, member 2A
K14352  SLCO2B; solute carrier organic anion transporter family, member 2B
K14353  SLCO3A; solute carrier organic anion transporter family, member 3A
K14354  SLCO4A; solute carrier organic anion transporter family, member 4A
K14355  SLCO4C; solute carrier organic anion transporter family, member 4C
K14356  SLCO5A; solute carrier organic anion transporter family, member 5A
K14357  SLCO6A; solute carrier organic anion transporter family, member 6A

SLC22: Organic cation/anion/zwitterion transporter
K08198  SLC22A1, OCT1; MFS transporter, OCT family, solute carrier family 22 (organic cation transporter), member 1
K08199  SLC22A2, OCT2; MFS transporter, OCT family, solute carrier family 22 (organic cation transporter), member 2
K08200  SLC22A3, OCT3; MFS transporter, OCT family, solute carrier family 22 (organic cation transporter), member 3
K08202  SLC22A4_5, OCTN; MFS transporter, OCT family, solute carrier family 22 (organic cation transporter), member 4/5
K08203  SLC22A6, OAT1; MFS transporter, OCT family, solute carrier family 22 (organic anion transporter), member 6
K08204  SLC22A7, OAT2; MFS transporter, OCT family, solute carrier family 22 (organic anion transporter), member 7
K08205  SLC22A8, OAT3; MFS transporter, OCT family, solute carrier family 22 (organic anion transporter), member 8
K08206  SLC22A9S; MFS transporter, OCT family, solute carrier family 22 (organic anion/cation transporter), member 9/10/19/24/25
K08207  SLC22A11, OAT4; MFS transporter, OCT family, solute carrier family 22 (organic anion/cation transporter), member 11
K08208  SLC22A12, URAT1; MFS transporter, OCT family, solute carrier family 22 (organic anion/cation transporter), member 12
K08209  SLC22A13; MFS transporter, OCT family, solute carrier family 22 (organic cation transporter), member 13
K08210  SLC22A14; MFS transporter, OCT family, solute carrier family 22 (organic cation transporter), member 14
K08211  SLC22A15; MFS transporter, OCT family, solute carrier family 22 (organic cation transporter), member 15
K08212  SLC22A16; MFS transporter, OCT family, solute carrier family 22 (organic cation transporter), member 16
K08213  SLC22A17; MFS transporter, OCT family, solute carrier family 22 (organic cation transporter), member 17
K08214  SLC22A18; MFS transporter, OCT family, solute carrier family 22 (organic cation transporter), member 18
K08216  SLC22A20; MFS transporter, OCT family, solute carrier family 22 (organic anion transporter), member 20
K08215  SLC22A23; MFS transporter, OCT family, solute carrier family 22 (organic anion transporter), member 23

SLC23: Na+-dependent ascorbic acid transporter
K14611  SLC23A1_2, SVCT1_2; solute carrier family 23 (nucleobase transporter), member 1/2
K14612  SLC23A3, SVCT3; solute carrier family 23 (nucleobase transporter), member 3

SLC24: Na+/(Ca2+-K+) exchanger
K13749  SLC24A1, NCKX1; solute carrier family 24 (sodium/potassium/calcium exchanger), member 1
K13750  SLC24A2, NCKX2; solute carrier family 24 (sodium/potassium/calcium exchanger), member 2
K13751  SLC24A3, NCKX3; solute carrier family 24 (sodium/potassium/calcium exchanger), member 3
K13752  SLC24A4, NCKX4; solute carrier family 24 (sodium/potassium/calcium exchanger), member 4
K13753  SLC24A5, NCKX5; solute carrier family 24 (sodium/potassium/calcium exchanger), member 5
K13754  SLC24A6, NCKX6; solute carrier family 24 (sodium/potassium/calcium exchanger), member 6

SLC25: Mitochondrial carrier
K15100  SLC25A1, CTP; solute carrier family 25 (mitochondrial citrate transporter), member 1
K15101  SLC25A2_15, ORNT; solute carrier family 25 (mitochondrial ornithine transporter) member 2/15
K15102  SLC25A3, PHC, PIC; solute carrier family 25 (mitochondrial phosphate transporter), member 3
K05863  SLC25A4S, ANT; solute carrier family 25 (mitochondrial adenine nucleotide translocator), member 4/5/6/31
K08769  UCP1, SLC25A7; solute carrier family 25 (mitochondrial uncoupling protein), member 7
K15103  UCP2_3, SLC25A8_9; solute carrier family 25 (mitochondrial uncoupling protein), member 8/9
K13577  SLC25A10, DIC; solute carrier family 25 (mitochondrial dicarboxylate transporter), member 10
K15104  SLC25A11, OGC; solute carrier family 25 (mitochondrial oxoglutarate transporter), member 11
K15105  SLC25A12_13, AGC; solute carrier family 25 (mitochondrial aspartate/glutamate transporter), member 12/13
K15106  SLC25A14_30; solute carrier family 25 (mitochondrial carrier), member 14/30
K15084  SLC25A16, GDA, LEU5; solute carrier family 25 (mitochondrial carrier protein), member 16
K13354  SLC25A17, PMP34; solute carrier family 25 (peroxisomal adenine nucleotide transporter), member 17
K15107  SLC25A18_22, GC; solute carrier family 25 (mitochondrial glutamate transporter), member 18/22
K15108  SLC25A19, DNC, TPC1; solute carrier family 25 (mitochondrial thiamine pyrophosphate transporter), member 19
K15109  SLC25A20_29, CACT, CACL, CRC1; solute carrier family 25 (mitochondrial carnitine/acylcarnitine transporter), member 20/29
K15110  SLC25A21, ODC; solute carrier family 25 (mitochondrial 2-oxodicarboxylate transporter), member 21
K14684  SLC25A23S; solute carrier family 25 (mitochondrial phosphate transporter), member 23/24/25/41
K15111  SLC25A26; solute carrier family 25 (mitochondrial S-adenosylmethionine transporter), member 26
K15112  SLC25A27, UCP4; solute carrier family 25 (mitochondrial uncoupling protein), member 27
K15113  SLC25A28_37, MFRN; solute carrier family 25 (mitochondrial iron transporter), member 28/37
K15115  SLC25A32, MFT; solute carrier family 25 (mitochondrial folate transporter), member 32
K15116  SLC25A33_36, RIM2; solute carrier family 25, member 33/36
K15117  SLC25A34_35, OAC1; solute carrier family 25, member 34/35
K15118  SLC25A38; solute carrier family 25, member 38
K15119  SLC25A39_40; solute carrier family 25, member 39/40
K15085  SLC25A42; solute carrier family 25, member 42
K15120  SLC25A43; solute carrier family 25, member 43
K15121  SLC25A44; solute carrier family 25, member 44
K15123  SLC25A45_47; solute carrier family 25, member 45/47
K03454  SLC25A46; solute carrier family 25, member 46
K15124  SLC25A48; solute carrier family 25, member 48

SLC26: Multifunctional anion exchanger
K14700  SLC26A1, SAT1; solute carrier family 26 (sulfate anion transporter), member 1
K14701  SLC26A2, DTD; solute carrier family 26 (sulfate anion transporter), member 2
K14078  SLC26A3, DRA; solute carrier family 26 (chloride anion exchanger), member 3
K14702  SLC26A4, PDS; solute carrier family 26 (sodium-independent chloride/iodide transporter), member 4
K14703  SLC26A5, PRES; solute carrier family 26, member 5
K14704  SLC26A6; solute carrier family 26 (sulfate anion transporter), member 6
K13962  SLC26A7, SUT2; solute carrier family 26 (anion exchange transporter), member 7
K14705  SLC26A8, TAT1; solute carrier family 26 (testis anion transporter), member 8
K14706  SLC26A9; solute carrier family 26 (sulfate anion transporter), member 9
K14707  SLC26A10; solute carrier family 26, member 10
K14708  SLC26A11; solute carrier family 26 (sodium-independent sulfate anion transporter), member 11
K14453  K14453; solute carrier family 26, other

SLC27: Fatty acid transporter
K08745  SLC27A1_4, FATP1, FATP4; solute carrier family 27 (fatty acid transporter), member 1/4 [EC:6.2.1.-]
K08746  SLC27A2, FACVL1, FATP2; solute carrier family 27 (fatty acid transporter), member 2 [EC:6.2.1.- 6.2.1.3]
K08772  SLC27A3, FATP3; solute carrier family 27 (fatty acid transporter), member 3 [EC:6.2.1.-]
K08748  SLC27A5, FATP5; solute carrier family 27 (fatty acid transporter), member 5 [EC:6.2.1.7]
K08749  SLC27A6, FATP6; solute carrier family 27 (fatty acid transporter), member 6

SLC28: Na+-coupled nucleoside transporter
K11536  SLC28A; pyrimidine nucleoside transport protein

SLC29: Facilitative nucleoside transporter
K15014  SLC29A1_2_3, ENT1_2_3; solute carrier family 29 (equilibrative nucleoside transporter), member 1/2/3
K03323  SLC29A4, ENT4; solute carrier family 29 (equilibrative nucleoside transporter), member 4

SLC30: Zinc efflux transporter
K14688  SLC30A1, ZNT1; solute carrier family 30 (zinc transporter), member 1
K14689  SLC30A2, ZNT2; solute carrier family 30 (zinc transporter), member 2
K14690  SLC30A3, ZNT3; solute carrier family 30 (zinc transporter), member 3
K14691  SLC30A4, ZNT4; solute carrier family 30 (zinc transporter), member 4
K14692  SLC30A5_7, ZNT5_7, MTP, MSC2; solute carrier family 30 (zinc transporter), member 5/7
K14693  SLC30A6, ZNT6; solute carrier family 30 (zinc transporter), member 6
K14694  SLC30A7, ZNT7; solute carrier family 30 (zinc transporter), member 7
K14695  SLC30A8, ZNT8; solute carrier family 30 (zinc transporter), member 8
K14696  SLC30A9, ZNT9; solute carrier family 30 (zinc transporter), member 9
K14697  SLC30A10, ZNT10; solute carrier family 30 (zinc transporter), member 10

SLC31: Copper transporter
K14686  SLC31A1, CTR1; solute carrier family 31 (copper transporter), member 1
K14687  SLC31A2, CTR2; solute carrier family 31 (copper transporter), member 2

SLC32: Vesicular inhibitory amino acid transporter
K15015  SLC32A, VGAT; solute carrier family 32 (vesicular inhibitory amino acid transporter)

SLC33: Acetyl-CoA transporter
K03372  ACATN, SLC33A1; MFS transporter, PAT family, solute carrier family 33 (acetyl-CoA transportor), member 1 [EC:2.3.1.-]

SLC34: Type II Na+-phosphate cotransporter
K14683  SLC34A, NPT, nptA; solute carrier family 34 (sodium-dependent phosphate cotransporter)

SLC35: Nucleoside-sugar transporter
K15272  SLC35A1_2_3; solute carrier family 35 (UDP-sugar transporter), member A1/2/3
K15273  SLC35A4; solute carrier family 35 (probable UDP-sugar transporter), member A4
K15274  SLC35A5; solute carrier family 35 (probable UDP-sugar transporter), member A5
K15275  SLC35B1; solute carrier family 35 (UDP-galactose transporter), member B1
K15276  SLC35B2, PAPST1; solute carrier family 35 (adenosine 3'-phospho 5'-phosphosulfate transporter), member B2
K15277  SLC35B3, PAPST2; solute carrier family 35 (adenosine 3'-phospho 5'-phosphosulfate transporter), member B3
K15278  SLC35B4, YEA4; solute carrier family 35 (UDP-xylose/UDP-N-acetylglucosamine transporter), member B4
K15279  SLC35C1, FUCT1; solute carrier family 35 (GDP-fucose transporter), member C1
K15280  SLC35C2; solute carrier family 35, member C2
K15281  SLC35D; solute carrier family 35
K15283  SLC35E1; solute carrier family 35, member E1
K15284  SLC35E2; solute carrier family 35, member E2
K15285  SLC35E3; solute carrier family 35, member E3
K15286  SLC35E4; solute carrier family 35, member E4
K15287  SLC35F1_2; solute carrier family 35, member F1/2
K15288  SLC35F3_4; solute carrier family 35, member F3/4
K15289  SLC35F5; solute carrier family 35, member F5

SLC36: Proton-coupled amino acid transporter
K14209  SLC36A, PAT; solute carrier family 36 (proton-coupled amino acid transporter)

SLC37: Sugar-phosphate/phosphate exchanger
K13783  SLC37A1_2; MFS transporter, OPA family, solute carrier family 37 (glycerol-3-phosphate transporter), member 1/2
K03447  SLC37A3; MFS transporter, OPA family, solute carrier family 37 (glycerol-3-phosphate transporter), member 3
K08171  SLC37A4; MFS transporter, OPA family, solute carrier family 37 (glycerol-6-phosphate transporter), member 4

SLC38: System A and System N sodium-coupled neutral amino acid transporter
K14990  SLC38A1, SNAT1, GLNT; solute carrier family 38 (sodium-coupled neutral amino acid transporter), member 1
K14207  SLC38A2, SNAT2; solute carrier family 38 (sodium-coupled neutral amino acid transporter), member 2
K13576  SLC38A3, SNAT3; solute carrier family 38 (sodium-coupled neutral amino acid transporter), member 3
K14991  SLC38A4, SNAT4; solute carrier family 38 (sodium-coupled neutral amino acid transporter), member 4
K14992  SLC38A5, SNAT5; solute carrier family 38 (sodium-coupled neutral amino acid transporter), member 5
K14993  SLC38A6, SNAT6; solute carrier family 38 (sodium-coupled neutral amino acid transporter), member 6
K14994  SLC38A7_8; solute carrier family 38 (sodium-coupled neutral amino acid transporter), member 7/8
K14995  SLC38A9; solute carrier family 38 (sodium-coupled neutral amino acid transporter), member 9
K14996  SLC38A10; solute carrier family 38 (sodium-coupled neutral amino acid transporter), member 10
K14997  SLC38A11; solute carrier family 38 (sodium-coupled neutral amino acid transporter), member 11

SLC39: Metal ion transporter
K14709  SLC39A1_2_3, ZIP1_2_3; solute carrier family 39 (zinc transporter), member 1/2/3
K14710  SLC39A4, ZIP4; solute carrier family 39 (zinc transporter), member 4
K14711  SLC39A5, ZIP5; solute carrier family 39 (zinc transporter), member 5
K14712  SLC39A6, LIV1, ZIP6; solute carrier family 39 (zinc transporter), member 6
K14713  SLC39A7, KE4, ZIP7; solute carrier family 39 (zinc transporter), member 7
K14714  SLC39A8, ZIP8; solute carrier family 39 (zinc transporter), member 8
K14715  SLC39A9, ZIP9; solute carrier family 39 (zinc transporter), member 9
K14716  SLC39A10, ZIP10; solute carrier family 39 (zinc transporter), member 10
K14717  SLC39A11, ZIP11; solute carrier family 39 (zinc transporter), member 11
K14718  SLC39A12, ZIP12; solute carrier family 39 (zinc transporter), member 12
K14719  SLC39A13, ZIP13; solute carrier family 39 (zinc transporter), member 13
K14720  SLC39A14, ZIP14; solute carrier family 39 (zinc transporter), member 14

SLC40: Basolateral iron transporter
K14685  SLC40A1, FPN1; solute carrier family 40 (iron-regulated transporter), member 1

SLC41: MgtE-like magnesium transporter
K15122  SLC41A; solute carrier family 41

SLC42: Rh ammonium transporter
K06580  SLC42A, RHAG, RHBG, RHCG; ammonium transporter Rh

SLC43: Na+-independent, system-L-like amino acid transporter
K08228  SLC43A1; MFS transporter, LAT3 family, solute carrier family 43, member 1
K08229  SLC43A2; MFS transporter, LAT3 family, solute carrier family 43, member 2
K08230  SLC43A3; MFS transporter, LAT3 family, solute carrier family 43, member 3

SLC44: Choline-like transporter
K06515  SLC44A1, CDW92; solute carrier family 44 (choline transporter-like protein), member 1
K15377  SLC44A2_4_5; solute carrier family 44 (choline transporter-like protein), member 2/4/5
K15282  SLC44A3; solute carrier family 44 (choline transporter-like protein), member 3

SLC45: Putative sugar transporter
K15378  SLC45A1_2_4; solute carrier family 45, member 1/2/4
K15379  SLC45A3; solute carrier family 45, member 3

SLC46: Folate transporter family
K14613  SLC46A1_3; MFS transporter, PCFT/HCP family, solute carrier family 46 (folate transporter), member 1/3
K14614  SLC46A2; MFS transporter, PCFT/HCP family, solute carrier family 46 (thymic stromal cotransporter), member 2

SLC47: Multidrug and Toxin Extrusion (MATE) family
K03327  TC.MATE, SLC47A, norM, mdtK, dinF; multidrug resistance protein, MATE family

SLC48: Heme transporter family
K15380  SLC48A1, HRG1; solute carrier family 48 (heme transporter), member 1

SLC49: Transporters of the major facilitator superfamily
K08220  FLVCR, SLC49A1_2; MFS transporter, FLVCR family, feline leukemia virus subgroup C receptor-related protein
K15381  DIRC2, SLC49A3; MFS transporter, FLVCR family, disrupted in renal carcinoma protein 2
K12306  MSFD7, SLC49A4; MFS transporter, FLVCR family, MFS-domain-containing protein 7

SLC50: Sugar efflux transporter
K15382  SLC50A, SWEET; solute carrier family 50 (sugar transporter)

SLC51: Transporters of steroid-derived molecules
K14360  OSTALPHA, OSTA, SLC51A1; organic solute transporter subunit alpha
K14361  OSTBETA, OSTB, SLC51A2; organic solute transporter subunit beta
